Left side:
- a 2'-deoxyribonucleoside 5'-triphosphate [2'-deoxyribonucleoside 5'-triphosphate(4−)]: CHEBI:61560; formula C5H8O12P3R, charge -4; SMILES *[C@H]1C[C@H](O)[C@@H](COP(=O)([O-])OP(=O)([O-])OP(=O)([O-])[O-])O1
- pyruvate: CHEBI:15361; formula C3H3O3, charge -1; SMILES CC(=O)C(=O)[O-]
Right side:
- a 2'-deoxyribonucleoside 5'-diphosphate [2'-deoxyribonucleoside 5'-diphosphate(3−)]: CHEBI:73316; formula C5H8O9P2R, charge -3; SMILES *[C@H]1C[C@H](O)[C@@H](COP(=O)([O-])OP(=O)([O-])[O-])O1
- phosphoenolpyruvate [phosphonatoenolpyruvate]: CHEBI:58702; formula C3H2O6P, charge -3; SMILES C=C(OP(=O)([O-])[O-])C(=O)[O-]
- H(+) [hydron]: CHEBI:15378; formula H, charge 1; SMILES [H+]
Reaction SMILES (left to right): *[C@H]1C[C@H](O)[C@@H](COP(=O)([O-])OP(=O)([O-])OP(=O)([O-])[O-])O1.CC(=O)C(=O)[O-]>>*[C@H]1C[C@H](O)[C@@H](COP(=O)([O-])OP(=O)([O-])[O-])O1.C=C(OP(=O)([O-])[O-])C(=O)[O-].[H+]
Status: approved, chemically balanced.

These participants make up RHEA:56964: a 2'-deoxyribonucleoside 5'-triphosphate + pyruvate = a 2'-deoxyribonucleoside 5'-diphosphate + phosphoenolpyruvate + H(+)
General form of 3 reaction(s):
- dATP + pyruvate = dADP + phosphoenolpyruvate + H(+) (RHEA:30727)
- dGTP + pyruvate = dGDP + phosphoenolpyruvate + H(+) (RHEA:30791)
- dCTP + pyruvate = dCDP + phosphoenolpyruvate + H(+) (RHEA:56968)
